Text mining of the figure suggests these Homo sapiens genes: IGF2, IRS1, IST1, PTEN, IGF1R

Caption: The nutrient signalling network comprised of IIS and TOR signalling pathway in four model organisms (from left): the yeast Saccharomyces cerevisiae, the nematode worm Caenorhabditis elegans, the fruit fly Drosophila melanogaster and the mouse Mus musculus. Orthologous signalling components are indicated with the same symbol in each organism. Duplication of some signalling components in certain organisms are indicated. For example, the insulin/IGF-like peptides (ILPS) are present in numerous copies in worms and yeast, whereas there are four FoxO genes in mammals. RAS is only indicated in the two organisms where modulation of its signalling has been shown to affect lifespan.
Paper: Death and dessert: Nutrient signalling pathways and ageing. Nazif Alic, et al. Curr Opin Cell Biol. ;23(6):738-743. PMC4335171, F1
Pathway figure: Death and dessert: Nutrient signalling pathways and ageing.
